One subsystem of iUMNK88_1353, a genome-scale metabolic model of Escherichia coli UMNK88: 3 reactions and 5 genes.

1. D Galactosamine 6 phosphate isomerase
   N Acetyl D galactosamine 6 phosphate + H2O -> D Galactosamine 6 phosphate + Ammonium  (cytosol)
   Genes: UMNK88_3900

2. N Acetyl D Galactosamine 6 phosphate isomerase, EC 5.3.1.-
   D Galactosamine 6 phosphate + H2O -> Ammonium + D-Tagatose 6-phosphate  (cytosol)
   Genes: UMNK88_3900

3. D Galactosamine transport via PEPPyr  periplasm
   D Galactosamine [periplasm] + Phosphoenolpyruvate [cytosol] -> D Galactosamine 6 phosphate [cytosol] + Pyruvate [cytosol]
   Genes: UMNK88_3893 and UMNK88_3897 and UMNK88_3898 and UMNK88_3899

Subsystem: Alternate Carbon source